A drug

## Properties
Component: (Theophylline | Theophylline), Dextrose

## Efficacy
Antiasthmatic

## Diseases
Asthma
Emphysema

The drug described above: Theophylline and dextrose
KEGG drug D10297

## Classification
Anatomical Therapeutic Chemical (ATC) classification > R RESPIRATORY SYSTEM > R03 DRUGS FOR OBSTRUCTIVE AIRWAY DISEASES > R03D OTHER SYSTEMIC DRUGS FOR OBSTRUCTIVE AIRWAY DISEASES > R03DA Xanthines > R03DA54 Theophylline, combinations excl. psycholeptics

## Comment
ATC code: R03DA54

## Cross-references
PubChem: 163312328
